Reaction: all-trans-Dehydroretinal <-> 11-cis-Dehydroretinal (SABIO-RK)
Pathways: Retinol metabolism
KEGG Reaction: R05043